# ARHGEF25
Type: protein
Organism: Homo sapiens
Identifier: Q86VW2
Protein name: Rho guanine nucleotide exchange factor 25

Curated causal relations that act on it:
GNAQ (Guanine nucleotide-binding protein G(q) subunit alpha) up-regulates the activity of ARHGEF25 by binding.
  Evidence (PMID 17606614; in vitro): P63RhoGEF is autoinhibited by the Dbl homology (DH)-associated pleckstrin homology (PH) domain; activated Galpha(q) relieves this autoinhibition by interacting with a highly conserved C-terminal extension of the PH domain